Hormad1 (MGI:MGI:1915231)
GO-CAM causal activity model. Organism: Mus musculus.

Annotated activities:
- Hormad1 acts causally upstream of or within homologous chromosome pairing at meiosis (occurs in oocyte) [PMID 22530760]
- Hormad1 acts causally upstream of or within homologous chromosome pairing at meiosis (occurs in spermatocyte) [PMID 22530760]
- Hormad1 acts causally upstream of or within meiotic recombination checkpoint signaling (occurs in oocyte) [PMID 22530760]
Other statements:
- Hormad1 (located in condensed nuclear chromosome (part of spermatocyte)) [PMID 22530760]
- Hormad1 (located in synaptonemal complex) [PMID 22854038]